Reaction: 2-oxoglutarate (MNXM1368744) + (S)-pinocembrin (MNXM174222) + O2 (MNXM735438) = CO2 (MNXM13) + succinate (MNXM25) + pinobanksin (MNXM4912)
Mass and charge balanced.
Compounds:
- 2-oxoglutarate (MNXM1368744; chebi:16810), C5H4O5, charge -2, SMILES O=C([O-])CCC(=O)C(=O)[O-]
- (S)-pinocembrin (MNXM174222; chebi:28157), C15H12O4, charge 0, SMILES O=C1C[C@@H](C2=CC=CC=C2)OC2=CC(O)=CC(O)=C12
- O2 (MNXM735438; chebi:15379), O2, charge 0, SMILES O=O
- CO2 (MNXM13; chebi:16526), CO2, charge 0, SMILES O=C=O
- succinate (MNXM25; chebi:30031), C4H4O4, charge -2, SMILES O=C([O-])CCC(=O)[O-]
- pinobanksin (MNXM4912; chebi:28103), C15H12O5, charge 0, SMILES O=C1C2=C(O)C=C(O)C=C2O[C@H](C2=CC=CC=C2)[C@H]1O

The same reaction in each source database:
- KEGG: Pinocembrin + 2-Oxoglutarate + Oxygen <=> Pinobanksin + Succinate + CO2
- MetaCyc: (2S)-pinocembrin + 2-oxoglutarate + dioxygen => (+)-pinobanksin + succinate + CO2
- ModelSEED: O2 + 2-Oxoglutarate + Pinocembrin = CO2 + Succinate + Pinobanksin

Names: flavanone,2-oxoglutarate:oxygen oxidoreductase (3-hydroxylating); R07993; flavanone 3-dioxygenase
EC numbers: 1.14.11.9 (flavanone 3-dioxygenase)
Source identifiers: KEGG R07993, MetaCyc RXN-7648, ModelSEED rxn07783
MetaNetX MNXR111576
